Possible Homo sapiens genes, matched automatically to the figure's text: NPS, HMGB1, STAT3, CD4

Caption: Design and application of A@HAP NPs in cancer therapy. (A) Schematic representation of A@HAP NPs. (B) Mechanism of action for A@HAP NPs: Upon administration, A@HAP NPs circulate and accumulate within the tumor site. P induces ICD effects, while A modulates the STAT3 signaling pathway at the tumor microenvironment, leading to a robust anti-tumor immune response and synergistic induction of apoptosis
Paper: Enhancing chemoimmunotherapy for colorectal cancer with paclitaxel and alantolactone via CD44-Targeted nanoparticles: A STAT3 signaling pathway modulation approach. Fugen Wu, et al. Asian J Pharm Sci. 2025 Feb;20(1). PMC11795048, F1
Pathway figure: Design and application of A@HAP NPs in cancer therapy
